Candidate Homo sapiens genes, from OCR of the figure and alias matching: MVK, MVP, IDS, KLHL27, CPP

Caption: The biosynthetic pathway of terpenoids (A), alkaloids (B), and phenylpropanoids (C) in plants. The orange shaded area represents endogenous metabolic pathways present in microorganisms. The catalytic enzymes are shown in blue, intermediates in black. Solid arrow represents one step reaction, and dashed arrow represents multiple steps. The structures of typical natural products with underlines are displayed. Green circles indicate compounds for which the synthesis pathways have not been fully elucidated. Abbreviations: DXS,1-deoxy-D-xylulose 5-phosphate synthase; DXR, 1deoxy-D-xylulose 5-phosphate reductoisomerase; MCT, 2-C-methyl-D-erythritol 4-phosphate cytidylyltransferase; CMK,4-(cytidine 5‘diphospho)-2-Cmethyl-D-erythritol kinase; MECPS:ME-CDP synthase; HDS, 4-hydroxy-3-methylbut-2-enyl-diphosphate synthase; IDS: isoprenyl diphosphate synthase; IDI, isopentenyl diphosphate isomerase; GPP, geranyl diphosphate; GPPS, GPP synthase; GGPP, geranylgeranyl diphosphate; GGPPS, GGPP synthase; TPS: terpene synthase; AACT, acetyl-CoA acetyltransferase; HMGS, hydroxymethylglutaryl-CoA synthase; HMGR, 3-hydroxy-3-methylglutaryl-CoA reductase; MVK, mevalonate kinase; PMK, phosphomevalonate kinase; MPDC: mevalonate diphosphate decarboxylase; FPP, farnesyl diphosphate; FPPS, FPP synthase; STR: strictosidine synthase; PAL: phenylalanine ammonia lyase; C4H, cinnamate 4-hydroxylase; 4CL, 4-coumarate: CoA ligase; CHS, chalcone synthese; CHI, chalcone isomerase; F3H, flavanone 3-hydroxylase; F3′H, flavonoid-3′-hydroxylase; F5′H, flavonoid-5′-hydroxylase; DFR, dihydroflavonol reductase; ANS, Anthocyanidin synthese; 3GT: flavonoid 3-O-glucosyltransferase; LAR: Leucoanthocyanidin reductase; ANR: anthocyanidin reductase
Paper: Strategies, Achievements, and Potential Challenges of Plant and Microbial Chassis in the Biosynthesis of Plant Secondary Metabolites. Taotao Han, et al. Molecules. 2024 May;29(9). PMC11085123, F1
Pathway figure: Biosynthetic pathway of terpenoids (A), alkaloids (B), and phenylpropanoids (C) in plants
